The emerging treatment landscape of targeted therapy in non-small-cell lung cancer
The emerging treatment landscape of targeted therapy in non-small-cell lung cancer. Min Yuan, et al. Signal Transduct Target Ther. 2019;4:61. PMC6914774, F1

There are several abnormal signaling and cell physiology-related pathways in lung cancer. Drugs targeting these abnormal pathways are depicted schematically. These drugs include agents specifically inhibiting components of the EGFR pathway and other family members and/or members of the VEGFR pathways. Other agents in development include inhibitors of the PI3K/AKT/mTOR pathway, the RAS/BRAF/MAPK pathway, and the JAK–STAT pathway.

Automatic matches of the figure's words to Homo sapiens gene names (unchecked): EGF, BRAF, PTEN, MTOR
